Receptor: PCDH17
Organism: Homo sapiens
Protein name: Protocadherin-17

Ligands in cell-cell communication lists:
- ZP3 (Zona pellucida sperm-binding protein 3): listed by NicheNet v1; predicted